Reaction: H2O2 + 2,4-Dibromophenol <-> 2 H2O + Oxidized donor (SABIO-RK)

Phanerochaete chrysosporium: lignin peroxidase (EC 1.11.1.14).
  - H2O2 + 2,4-Dibromophenol => H2O + Oxidized donor; rate law Michaelis-Menten; pH 3.5; concentration(2,4-Dibromophenol) 0 to 0.002 M, Km(2,4-Dibromophenol) 0.00038 ± 6e-05 M, concentration(H2O2) 0.0003 M, concentration(unknown compound) 2e-07 M, kcat 43 ± 2 s^-1